Relations of Homo sapiens APRT in KEGG, through Pathway Commons
Pathway Commons derived these pairs by rule from the database's reactions. Any PMIDs belong to those reactions, and may not test the pair.

APRT catalyses a step that follows the step catalysed by NAMPT.
APRT catalyses a step that precedes the step catalysed by NAMPT.